# urocortin 3
Type: peptide

Targets:
- CRF2 receptor [Crhr2] (agonist, full agonist; pKd 7.7; rat; PMID 11416224)
- CRF2 receptor [Crhr2] (agonist, full agonist; pKd 7.9; mouse; PMID 11416224)
- CRF2 receptor [CRHR2] (agonist, full agonist, selective; pKd 7.9-8.0; human; PMID 15450949)